EC 1.14.11.2: procollagen-proline 4-dioxygenase (BRENDA) (part 6 of 10)
Reaction: Procollagen L-proline + 2-oxoglutarate + O2 = procollagen trans-4-hydroxy-L-proline + succinate + CO2
Ki in Gallus gallus: 0.00002 mM for poly (L-proline) (molecular weight of 15000) [Kivirikko 1989]; 0.0006 mM for Zn2+ [Kivirikko 1989, Tuderman 1977b]; 0.0008 mM for Pyridine-2,5-dicarboxylate [Kivirikko 1989, Gunzler 1987, Majamaa 1984]; 0.002 mM for Pyridine-2,4-dicarboxylate [Kivirikko 1989, Gunzler 1987, Majamaa 1984]; 0.005 mM for 3,4-dihydroxybenzoate (competitive inhibitor with respect to ascorbate) [Kivirikko 1989]; 0.09 mM for 5-Azidopyridine-2-carboxylic acid [De Waal 1988b]; 0.04 mM for doxorubicin (competitive inhibitor with respect to 2-oxoglutarate, in concentrations not exceeding 0.02 mM, competitive inhibition is also found with respect to ascorbate) [Gunzler 1988b]; 0.005 mM for 3,4-dihydroxybenzoate [Gunzler 1987, Majamaa 1986]; 3.2 mM for 4-hydroxybenzoate [Gunzler 1987, Majamaa 1986]; 17 mM for Coumalic acid (S-parabolic competitive inhibition with respect to 2-oxoglutarate) [Gunzler 1987]; 0.0403 mM for 2,7,8-trihydroxyanthraquinone [Cunliffe 1986]; 0.0000015 mM for Poly(ADP-ribose) [Hussain 1989]; 0.0000162 mM for phosphoribosyl adenosine monophosphate [Hussain 1989]; 0.0000162 mM for Ribosyl-ribosyl-adenine [Hussain 1989]; 0.002 mM for Pyridine 2,4-dicarboxylate [De Jong 1984]; 0.025 mM for pyridine 2-carboxylate [Majamaa 1984]; 0.1 mM for 2-oxosuccinate [Majamaa 1984]; 0.21 mM for pyridine 2,3-dicarboxylate [Majamaa 1984]; 0.4 mM for succinate [Majamaa 1984]; 0.5 mM for pyridine 3-carboxylate [Majamaa 1984]; 0.8 mM for 3-oxoglutarate [Majamaa 1984]; 0.9 mM for 2-oxoadipinate [Majamaa 1984]; 0.9 mM for Pyridine 3,5-dicarboxylate [Majamaa 1984]; 0.9 mM for Pyridine 4-carboxylate [Majamaa 1984]; 2.2 mM for Pyridine 3,4-dicarboxylate [Majamaa 1984]; 3.3 mM for Benzene 1,4-dicarboxylate [Majamaa 1984]; 4.2 mM for Glutarate [Majamaa 1984]; 5.8 mM for Benzene 1,3-dicarboxylate [Majamaa 1984]; 5.9 mM for malonate [Majamaa 1984]; 7.6 mM for 2-oxobutyrate [Majamaa 1984]; 9.4 mM for 2-oxovalerate [Majamaa 1984]; 9.9 mM for benzoate [Majamaa 1984]; 10 mM for benzene 1,2-dicarboxylate (value above) [Majamaa 1984]; 15 mM for pyruvate [Majamaa 1984]; 15 mM for levulinate (value above) [Majamaa 1984]; 15 mM for adipinate (value above) [Majamaa 1984]; 0.009 mM for 3,4-Dihydroxyphenylacetate [Majamaa 1986]; 0.009 mM for 3,4-dihydroxymandelate [Majamaa 1986]; 0.013 mM for 3,4-Dihydroxyphenylpropionate [Majamaa 1986]; 0.018 mM for 3,4-dihydroxycinnamate [Majamaa 1986]; 0.025 mM for 1,2-dihydroxybenzene [Majamaa 1986]; 0.03 mM for 3,4,5-Trihydroxybenzoate [Majamaa 1986]
Ki in Gallus gallus: 0.03 mM for 1,2,3-trihydroxybenzene [Majamaa 1986]; 0.07 mM for 2,3-Dihydroxybenzoate [Majamaa 1986]; 0.53 mM for 2,4-Dihydroxybenzoate [Majamaa 1986]; 1.1 mM for 2,6-dihydroxybenzoate [Majamaa 1986]; 1.4 mM for 2,5-Dihydroxybenzoate [Majamaa 1986]; 2.3 mM for 2-Hydroxybenzoate [Majamaa 1986]; 9 mM for 3,5-Dihydroxybenzoate [Majamaa 1986]; 10.2 mM for 1,3-dihydroxybenzene [Majamaa 1986]; 14 mM for 1,4-dihydroxybenzene [Majamaa 1986]; 20 mM for phenylacetate (value above) [Majamaa 1986]; 20 mM for 3-hydroxybenzoate (value above) [Majamaa 1986]; 20 mM for (-)-mandelate (value above) [Majamaa 1986]; 20 mM for L-galactono gamma-lactone (value above) [Majamaa 1986]; 20 mM for (+)-mandelate (value above) [Majamaa 1986]; 0.04 mM for nitroblue tetrazolium [Tuderman 1977b]; 0.1 mM for epinephrine [Tuderman 1977b]; 0.4-0.5 mM for citrate (calculated from the slopes or intercepts) [Tuderman 1977b]; 0.5-0.6 mM for fumarate (calculated from the slopes or intercepts) [Tuderman 1977b]; 0.6 mM for Fe2+ [Tuderman 1977b]; 0.6 mM for oxaloacetate [Tuderman 1977b]; 1.2-1.3 mM for malate (calculated from the slopes or intercepts) [Tuderman 1977b]; 1.5-2.1 mM for isocitrate (calculated from the slopes or intercepts) [Tuderman 1977b]; 7 mM for ascorbate [Tuderman 1977b]; 15-18 mM for pyruvate (calculated from the slopes or intercepts) [Tuderman 1977b]; 1.4-1.6 mM for succinate (calculated from the slopes or intercepts) [Myllylä 1977]; 2.3-2.5 mM for poly(L-proline) (calculated from the slopes or intercepts) [Myllylä 1977]; 40 mM for Collagen (from basement membranes, calculated from the slopes or intercepts) [Myllylä 1977]; 170-180 mM for Collagen (from skin, calculated from the slopes or intercepts) [Myllylä 1977]; 0.02 mM for Fe2+ [Rapaka 1976]; 0.0019-0.007 mM for oxalylglycine [Baader 1994]; 0.04 mM for oxalylalanine [Baader 1994]; 1 mM for oxalylsarcosine [Baader 1994]; 1.25 mM for oxalylcystine [Baader 1994]; 1.4 mM for oxalyl-beta-alanine [Baader 1994]; 10 mM for oxalylproline (value above) [Baader 1994]; 10 mM for oxalylvaline (value above) [Baader 1994]; 0.0000166 mM for 8-(N-butyl-N-ethylcarbamoyl)-1,4-dihydrophenanthrolin-4-one-3-carboxylic acid (purified enzyme) [Franklin 2001]; 0.00065 mM for 1,4-dihydrophenanthroline-4-one-3-carboxylic acid (purified enzyme) [Franklin 2001]
KM in Gallus gallus: effect of amino acids in other parts of the peptide chain, effect of peptide chain length and asymmetry in the hydroxylation of (Pro-Pro-Gly)n [Kivirikko 1980]; 0.005 mM for 2-oxoglutarate (biological substrate) [Kivirikko 1980]; 0.022 mM for 2-oxoglutarate (synthetic substrate) [Kivirikko 1980]; 0.043 mM for O2 (synthetic substrate) [Kivirikko 1980]; 0.00000001 mM for Protocollagen [Kivirikko 1982]; 0.01-0.03 mM for (L-Pro-L-Pro-Gly)10 [Kivirikko 1982]; 0.1-0.5 mM for (L-Pro-L-Pro-Gly)5 [Kivirikko 1982]; 0.0002 mM for protocollagen type I L-proline [Kivirikko 1989]; 0.05 mM for (L-Pro-L-Pro-Gly)10 [Kivirikko 1989]; 1.8 mM for (L-Pro-L-Pro-Gly)5 [Kivirikko 1989]; 20 mM for L-Pro-L-Pro-Gly [Kivirikko 1989]; effect of photoaffinity labeling with N-(4-azido-2-nitrophenyl)glycyl-(Pro-Pro-Gly)5, substrates: (Pro-Pro-Gly)5 or procollagen [De Waal 1988a]; 0.022 mM for 2-oxoglutarate [Gunzler 1987, Annunen 1997]; 10.7 mM for tert-butyloxycarbonyl-Val-Pro-Gly-Val-OH [Atreya 1991]; 22.2 mM for tert-butyloxycarbonyl-Gly-Val-Pro-Gly-Val-OH [Atreya 1991]; 24 mM for tert-butyloxycarbonyl-Pro-Pro-Ala-Pro-OH [Atreya 1991]; 32.2 mM for tert-butyloxycarbonyl-Pro-Pro-Gln-Pro-OCH3 [Atreya 1991]; 37.2 mM for tert-butyloxycarbonyl-L-Pro-L-Pro-Gly [Atreya 1991]; 37.4 mM for tert-butyloxycarbonyl-Pro-Pro-Gly-Pro-Pro-OH [Atreya 1991]; 38.9 mM for tert-butyloxycarbonyl-Pro-Pro-Gly-Pro-OH [Atreya 1991]; 0.02 mM for 2-oxoglutarate (partial reaction or complete reaction with in the presence of (Pro-Pro-Gly)n as a peptide substrate) [De Jong 1984]; 0.19 mM for O2 (complete reaction with (Pro-Pro-Gly)5 as a peptide substrate) [De Jong 1984]; 1.5 mM for O2 (partial reaction) [De Jong 1984]; 1.8 mM for (L-Pro-L-Pro-Gly)5 (O2 with cosubstrate polyprolin) [De Jong 1984]; 0.14 mM for carboxymethylated collagen L-proline (as cosubstrate) [Majamaa 1984]; 0.008 mM for 2-oxoglutarate [Nietfeld 1980]; 0.4-0.5 mM for (L-Pro-L-Pro-Gly)5 [Nietfeld 1980]; 0.0000016 mM for Procollagen L-proline [De Jong 1991]; Km decreases markedly with chain-length, it remains the same for the triple-helical conformation and for the random-coil form, and decreases by the presence of a basic amino acid in the NH2-terminal end [Kivirikko 1972]; 0.03 mM for O2 [Hutton 1967]; 0.0000024 mM for Protocollagen [Turpeenniemi-Hujanen 1984]; 0.0000025 mM for lysine hydroxylated protocollagen [Turpeenniemi-Hujanen 1984]; 0.000002 mM for Protocollagen (random-coil from of substrate) [Berg 1973b]
kcat in Gallus gallus: 0.07 s-1 for tert-butyloxycarbonyl-Pro-Pro-Gln-Pro-OCH3 [Atreya 1991]; 0.11 s-1 for tert-butyloxycarbonyl-Pro-Pro-Ala-Pro-OH [Atreya 1991]; 0.2 s-1 for tert-butyloxycarbonyl-Pro-Pro-Gly-Pro [Atreya 1991]; 0.38 s-1 for tert-butyloxycarbonyl-Pro-Pro-Gly-Pro-NHCH3 [Atreya 1991]; 0.79 s-1 for tert-butyloxycarbonyl-Pro-Pro-Gly-Pro-Pro-OH [Atreya 1991]; 0.88 s-1 for tert-butyloxycarbonyl-Val-Pro-Gly-Val-OH [Atreya 1991]; 2.33 s-1 for tert-butyloxycarbonyl-Gly-Val-Pro-Gly-Val-OH [Atreya 1991]; 4.8 s-1 for Procollagen L-proline [De Jong 1991]; 4 s-1 for Protocollagen [Berg 1973b]
Specific activity in Gallus gallus: assay method [Kivirikko 1982, Nietfeld 1980]; 1.5 µmol/min/mg (purified enzyme) [Kivirikko 1982]; effect of preincubation with 2-oxoglutarate on the rate and extent of oxygen uptake by the ascorbate-independent enzyme activity [De Jong 1982]; 2.4 µmol/min/mg (ascorbate added before the addition of 2-oxoglutarate) [De Jong 1982]; enzyme activity after dialysis against iron chelators [Nietfeld 1980]; 0.13 µmol/min/mg (reaction mixture lacking catalase) [Nietfeld 1980]; 0.2 µmol/min/mg (reaction mixture lacking serum albumin) [Nietfeld 1980]; 0.6 µmol/min/mg (reaction mixture lacking dithiothreitol) [Nietfeld 1980]; 0.75 µmol/min/mg (reaction mixture lacking Fe2+) [Nietfeld 1980]; 1.8-2.6 µmol/min/mg [Nietfeld 1980]; specific activity of the enzyme in the presence and absence of dithiothreitol [Tuderman 1977a]; 0.66-1.53 µmol/min/mg (purified enzyme) [Tuderman 1975]; activity before and after treatment with protein disulfide-isomerase [Koivu 1986]
Function in Gallus gallus: physiological function ((2S,4R)-4-hydroxyproline residues are essential for the stability of this triple helix. These residues arise from the post-translational modification of (2S)-proline residues by collagen prolyl 4-hydroxylases (CP4Hs)) [Vasta 2018]
Localisation in Gallus gallus: endoplasmic reticulum (cisternae) [Kivirikko 1982]; endoplasmic reticulum (luminal site) [Guzman 1992]; endoplasmic reticulum [Kedersha 1985]; subcellular distribution, differential centrifugation [Kivirikko 1967]; microsome [Koivu 1986]; microsome (embryonic bone) [Baader 1994]
Source tissue in Gallus gallus: cartilage (embryo) [Kivirikko 1980, Tryggvason 1979]; embryo (tendon cell, cartilage, skin, spleen) [Kivirikko 1980]; liver [Kivirikko 1980, Kivirikko 1987, Tryggvason 1979, Annunen 1997]; skin (embryo) [Kivirikko 1980, Tryggvason 1979]; spleen (embryo) [Kivirikko 1980]; tendon (embryo) [Kivirikko 1980, Tuderman 1977a, Turpeenniemi-Hujanen 1984, Franklin 2001]; embryo [Kivirikko 1982, Guzman 1992, Gunzler 1988a, Gunzler 1988b, Gunzler 1987, Kivirikko 1987, Atreya 1991, Hussain 1989, Kedersha 1985, De Jong 1984, Majamaa 1984, Majamaa 1986, De Jong 1982, Nietfeld 1980, De Jong 1991, Berg 1979, Tryggvason 1979, Tuderman 1977a, Tuderman 1977b, Myllylä 1977, Guzman 1976, Rapaka 1976, Tuderman 1975, Berg 1973a, Kivirikko 1967]; embryo [Koivu 1986, Hutton 1967, Turpeenniemi-Hujanen 1984, Guzman 1982, Berg 1973b, Baader 1994, Annunen 1997]; skin [Kivirikko 1982, Hutton 1967]; embryo (leg) [Cunliffe 1986, Franklin 2001]; leg (embryo) [Cunliffe 1986]; tendon [Kedersha 1985, Annunen 1997]; aorta (embryo) [Tryggvason 1979]; bone (embryo) [Tryggvason 1979, Baader 1994]; cranium (embryo) [Tryggvason 1979]; femur (embryo, high enzyme activity) [Tryggvason 1979]; heart (embryo) [Tryggvason 1979]; kidney [Tryggvason 1979, Turpeenniemi-Hujanen 1984, Annunen 1997]; lens (embryo, lowest enzyme activity) [Tryggvason 1979]; lung [Tryggvason 1979, Annunen 1997]; sternum (embryo, high enzyme activity) [Tryggvason 1979]; tendon (embryo, highest activity) [Tryggvason 1979]; tibia (embryo, high enzyme activity) [Tryggvason 1979]; tibia (embryo) [Rapaka 1976]; sternum [Turpeenniemi-Hujanen 1984, Annunen 1997]; calvarium (embryo) [Baader 1994, Annunen 1997]; lung (embryo) [Baader 1994]; heart [Annunen 1997]
Post-translational modification in Gallus gallus: glycoprotein [Kivirikko 1980, Myllylä 1977]; glycoprotein (subunit alpha: contains 16 residues of mannose, 1 residue of galactose and at least 2 residues of N-acetylglucosamine, subunit beta: contains 2 residues of mannose and 3 residues of galactose) [Kivirikko 1982, Berg 1979]; glycoprotein (carbohydrate composition) [Guzman 1992, Kivirikko 1987]; glycoprotein (35.4 residues mannose and 3.9 residues N-acetyl-glucosamine per 240 kDa) [Guzman 1992]; glycoprotein (the two forms of the alpha-subunit differ in carbohydrate content, the larger alpha subunit, alpha', contains two N-linked high mannose oligosaccharides, each containing eight mannose units, the smaller subunit, alpha, contains a single seven-mannose N-linked oligosaccharide) [Kedersha 1985]
Subunits in Gallus gallus: structure of the tetramer, physicochemical properties of the subunits [Kivirikko 1980, Guzman 1992]; tetramer (alpha2 beta2, alpha: 64000, beta: 60000, ratio 1 to 1, SDS-PAGE) [Kivirikko 1980, Kivirikko 1982, Guzman 1992, Kivirikko 1987, Berg 1979, Tuderman 1975, Berg 1973a]; tetramer (the tetramer appears to contain one active site per pair of dissimilar subunits, the 2-oxoglutarate and peptide binding sites of the enzyme are located on the alpha subunit, whereas the ascorbate binding site may be built up of both alpha and beta subunits) [Kivirikko 1989]; tetramer (there are two forms of the alpha subunit) [Kivirikko 1989, Kivirikko 1987, Kedersha 1985]; tetramer (the 2-oxoglutarate-binding site of the enzyme is located within the alpha-subunit) [Gunzler 1987]; tetramer (fibroblasts, SDS-PAGE, due to a larger carbohydrate content the alpha-subunit also exists in larger forms) [Kivirikko 1987]; tetramer (2 * 60000 + 2 * 64000, SDS-PAGE) [Cunliffe 1986]; tetramer (2 * 58000 + 2 * 62000, SDS-PAGE) [Nietfeld 1980]; about 65% of the enzyme is present in the form of active enzyme tetramers, and about 35% in a form corresponding in molecular weight to the enzyme monomers when studied by gel filtration. The monomer-size protein in the cell represents, at least in part, precursors of the enzyme tetramers, and it can be associated to active tetramers after its ribosomal biosynthesis [Tuderman 1977a]; the enzyme is dissociated into both monomers and dimers by either dithiothreitol or mercaptoethanol, indicating that the structural integrity of the enzyme is maintained in part by either intrachain or interchain disulfide bonds [Berg 1973a]; tetramer (type II tetramer represents about 5-15% in various tissues) [Annunen 1997]
Molecular weight in Gallus gallus: 230000-240000 Da (sedimentation equilibrium centrifugation) [Kivirikko 1980, Kivirikko 1982, Tuderman 1975, Berg 1973a]; 400000-600000 Da (value depending on salt concentration of buffer) [Guzman 1992]; 60000 Da (2 * 60000 + 2 * 64000, SDS-PAGE) [Cunliffe 1986]; 64000 Da (2 * 60000 + 2 * 64000, SDS-PAGE) [Cunliffe 1986]; 58000 Da (2 * 58000 + 2 * 62000, SDS-PAGE) [Nietfeld 1980]; 62000 Da (2 * 58000 + 2 * 62000, SDS-PAGE) [Nietfeld 1980]; 350000 Da (gel filtration) [Tuderman 1975, Berg 1973a]; 200000 Da (gel filtration) [Kivirikko 1967]
pH optimum in Gallus gallus: 7.4 [Kivirikko 1982, Nietfeld 1980, De Jong 1991]; 7.6 (assay at) [Cunliffe 1986]; 7.4 (assay at) [Atreya 1991]; 7.7 (assay at) [De Jong 1984, De Jong 1982, De Jong 1991]; 7.8 (assay at) [Majamaa 1984, Majamaa 1986]
Temperature optimum in Gallus gallus: 37 °C (assay at) [De Waal 1988a, Gunzler 1988a, Gunzler 1988b, Gunzler 1987, Cunliffe 1986, Atreya 1991, De Jong 1984, Majamaa 1984, Majamaa 1986, Nietfeld 1980, Tryggvason 1979, Tuderman 1977a, Myllylä 1977, Tuderman 1975, Berg 1973a, Kivirikko 1972, Kivirikko 1967, Baader 1994]; 32 °C (assay at) [De Jong 1991]; 37 °C [Guzman 1976]; 30 °C [Hutton 1967]
pH stability in Gallus gallus: 7.5 (increased spontaneous inactivation at pH values above in the absence of an inactivating compound) [Gunzler 1987]
Stability in Gallus gallus: labile in tissue extracts [Kivirikko 1982]; stabilization by NaCl, detergents [Kivirikko 1982]; unstable in absence of 2-oxoglutarate and either Fe2+ or ascorbate [Gunzler 1987]
Storage in Gallus gallus: -20°C, in microsomes, less than 10% inactivation, 10 months [Koivu 1986]; freeze-thawing, unstable [Berg 1973b]
Purification in Gallus gallus: using affinity chromatography on a column containing a polypeptide substrate of the enzyme linked to agarose, elution of the enzyme with a second peptide substrate and separation of the enzyme from this peptide by gel filtration [Kivirikko 1980, Kivirikko 1982, Berg 1973a]; using affinity chromatography on a column containing poly-(L-proline) linked to agarose, elution with the same polypeptide of a lower molecular weight, and gel filtration [Kivirikko 1980, Kivirikko 1982, Tuderman 1975]; using fractionating precipitation, ion-exchange chromatography and gel filtration [Kivirikko 1980, Kivirikko 1982]; using chromatography on DEAE-cellulose column, affinity column, anion-exchange chromatography and a second chromatography on DEAE-cellulose column [Guzman 1992]; using ammonium sulfate fractionation, affinity chromatography on poly(L-proline) coupled to Sepharose 4B, DEAE-cellulose chromatography, and gel filtration [Gunzler 1988a, Gunzler 1988b, Gunzler 1987]; isolation of subunits [Kivirikko 1987]; using affinity chromatography, ion-exchange chromatography and gel filtration [Kivirikko 1987, Atreya 1991]; using ammonium sulfate precipitation, calcium phosphate batch fractionations and anion exchange chromatography on DEAE-agarose followed by gel filtration on agarose [Hussain 1989]; using affinity chromatography and column chromatography on DEAE-cellulose [Kedersha 1985]; isolation of subunits by ion exchange chromatography on DEAE-cellulose in 8 M urea [Berg 1979]; using ammonium sulfate fractionation, fractionation with calcium phosphate gel, fractionation with alumina gel, chromatography on DEAE-Sephadex and polyacrylamide gel filtration [Kivirikko 1967]; using ammonium sulfate fractionation, affinity chromatography on poly-L-proline coupled to Sepharose 4B and DEAE-cellulose chromatography [Baader 1994]
Renaturation in Gallus gallus: protein disulfide-isomerase may be an enzyme that is able to retain the prolyl 4-hydroxylase structure in its native conformation, but it seems to lack the ability to associate the enzyme monomers into the active tetrameric form [Koivu 1986]
Names used in Gallus gallus: collagen prolyl 4-hydroxylase [Vasta 2018]; CP4H [Vasta 2018]

Protein in Chlamydomonas reinhardtii: studied in [Kaska 1987, Blankenstein 1986, Koski 2007, Myllyharju 2008, Koski 2009]; isoform Cr-P4H-1 [Keskiaho 2007]; CHLRE_03g179500v5 (A8IDI8) [Vasta 2017]
Reaction and mechanism in Chlamydomonas reinhardtii: procollagen L-proline + 2-oxoglutarate + O2 = procollagen trans-4-hydroxy-L-proline + succinate + CO2 (reaction mechanism involving ascorbate, which not required for the hydroxylation reaction part, but for the uncoupled cedarboxylation, overview) [Myllyharju 2008]; procollagen L-proline + 2-oxoglutarate + O2 = procollagen trans-4-hydroxy-L-proline + succinate + CO2 (active site and reaction mechanism, overview) [Koski 2009]
Natural substrates and products in Chlamydomonas reinhardtii: procollagen L-proline + 2-oxoglutarate + O2 -> procollagen trans-4-hydroxy-L-proline + succinate + CO2 [Myllyharju 2008, Koski 2009, Vasta 2017]
Substrates and products in Chlamydomonas reinhardtii: (Pro-Pro-Gly)n + 2-oxoglutarate + O2 -> (Pro-4-hydroxy-Pro-Gly)n + succinate + CO2 (a low hydroxylation rate is found with denatured (Pro-Pro-Gly)10) [Kaska 1987]; 2-oxoglutarate + O2 + ascorbate -> succinate + dehydroascorbate + CO2 + H2O [Kaska 1987]; protocollagen and triple-helical (Pro-Pro-Gly)10 do not serve as substrate. 2-oxoadipate, 2-oxosuccinate or 2-oxovalerate do not replace 2-oxoglutarate [Kaska 1987]; poly(L-Pro) + 2-oxoglutarate + O2 -> poly(4-hydroxyproline) + succinate + CO2 [Kaska 1987]; (Pro-Pro-Gly)n + 2-oxoglutarate + O2 -> (Pro-4-hydroxy-Pro-Gly)n + succinate + CO2 [Blankenstein 1986]; bradykinin + 2-oxoglutarate + O2 -> 4-hydroxyproline containing bradykinin [Blankenstein 1986]; poly(L-Pro) + 2-oxoglutarate + O2 -> poly(4-hydroxyproline) + succinate + CO2 (MW 7000) [Blankenstein 1986]; poly(L-Pro) + 2-oxoglutarate + O2 -> poly(4-hydroxyproline) + succinate + CO2 (Mr of poly(L-Pro) is about 5000) [Koski 2007]; (L-Ser-L-Pro)19 L-proline + 2-oxoglutarate + O2 -> (L-Ser-L-Pro)19 trans-4-hydroxy-L-proline + succinate + CO2 [Keskiaho 2007]; (L-Ser-L-Pro-L-Ala-L-Pro-L-Pro)5 L-proline + 2-oxoglutarate + O2 -> (L-Ser-L-Pro-L-Ala-L-Pro-L-Pro)5 trans-4-hydroxy-L-proline + succinate + CO2 [Keskiaho 2007]; (L-Ser-L-Pro-L-Glu-L-Pro-L-Pro)5 L-proline + 2-oxoglutarate + O2 -> (L-Ser-L-Pro-L-Glu-L-Pro-L-Pro)5 trans-4-hydroxy-L-proline + succinate + CO2 [Keskiaho 2007]; (L-Ser-L-Pro-L-Lys-L-Pro-L-Pro)5 L-proline + 2-oxoglutarate + O2 -> (L-Ser-L-Pro-L-Lys-L-Pro-L-Pro)5 trans-4-hydroxy-L-proline + succinate + CO2 [Keskiaho 2007]; (Pro-Pro-Gly)10 L-proline + 2-oxoglutarate + O2 -> (Pro-Pro-Gly)10 trans-4-hydroxy-L-proline + succinate + CO2 [Keskiaho 2007]; poly(L-Pro) + 2-oxoglutarate + O2 -> poly(trans-4-hydroxy-L-proline) + succinate + CO2 [Keskiaho 2007]; substrate and ligand binding structures, overview [Myllyharju 2008]; (Pro-Pro-Gly)10 + O2 -> ? [Koski 2009]; (Ser-Pro)5 + O2 -> ? (the (Ser-Pro)5 peptide is found only in molecules A and C of the four polypeptides forming the enzyme) [Koski 2009]; substrate specificity, overview. The substrate is bound in a lefthanded (poly)-L-proline type II conformation in a tunnel shaped by two loops, mode of binding does not depend on stacking interactions of the proline sidechains with aromatic residues, substrate binding structure, modelling, overview. Major conformational changes of the two peptide binding loops are predicted to be a key feature of the catalytic cycle. These conformational changes are probably triggered by the conformational switch of Tyr140, as induced by the hydroxylation of the proline residue [Koski 2009]
Substrates and products in Chlamydomonas reinhardtii: poly(L-proline) + O2 -> ? (substrate MW is 5000 kDa) [Koski 2009]; procollagen L-proline + 2-oxoglutarate + O2 -> procollagen trans-4-hydroxy-L-proline + succinate + CO2 (the enzyme preferentially recognizes the cis conformation of the prolyl peptide bond) [Vasta 2017]
Cofactors in Chlamydomonas reinhardtii: 5,6-Isopropylideneascorbate (can replace ascorbate) [Kaska 1987]; ascorbate (Km: 0.240 mM) [Kaska 1987]; D-isoascorbate (can replace ascorbate) [Kaska 1987]; 2-oxoglutarate [Blankenstein 1986]; ascorbate (Km value 0.02 mM) [Keskiaho 2007]
Metals and ions in Chlamydomonas reinhardtii: Fe2+ (Km: 0.01-0.03 mM) [Kaska 1987]; Fe2+ (Km: 0.028 mM) [Kaska 1987]; Fe2+ [Blankenstein 1986]; Fe2+ (Km value 0.03 mM) [Keskiaho 2007]; Fe2+ (required) [Myllyharju 2008]; Fe2+ (dependent on) [Koski 2009]
Activators (+) in Chlamydomonas reinhardtii: bovine serum albumin (activation) [Kaska 1987, Blankenstein 1986]; catalase (activation) [Kaska 1987]; D-isoascorbate (can partially replace ascorbate) [Kaska 1987]; dithiothreitol (activation) [Kaska 1987]; ascorbate (required for the decarboxylation reaction step) [Myllyharju 2008]
Inhibitors (-) in Chlamydomonas reinhardtii: 2-oxoadipate [Kaska 1987]; 2-oxosuccinate (i.e. oxaloacetate) [Kaska 1987]; 3,4-dihydroxybenzoate [Kaska 1987]; Benzene 1,3-dicarboxylate [Kaska 1987]; Glutarate [Kaska 1987]; Pyridine 2,4-dicarboxylate [Kaska 1987, Koski 2009]; Pyridine 2,5-dicarboxylate [Kaska 1987]; pyridine 2-carboxylate [Kaska 1987]; pyruvate [Kaska 1987]; succinate [Kaska 1987]; Zn2+ [Kaska 1987, Keskiaho 2007]; NaCl (at 0.5 mM) [Blankenstein 1986]; Pyridine-2,4-dicarboxylate [Keskiaho 2007]; Pyridine-2,5-dicarboxylate [Keskiaho 2007]; alpha,alpha'-dipyridyl (an Fe2+ chelator) [Myllyharju 2008]; Cd2+ (competitive versus Fe2+) [Myllyharju 2008]; ciclopirox olamine (an Fe2+ chelator) [Myllyharju 2008]; Co2+ (competitive versus Fe2+) [Myllyharju 2008]; desferrioxamine (an Fe2+ chelator) [Myllyharju 2008]; Ni2+ (competitive versus Fe2+) [Myllyharju 2008]; Zn2+ (comptitive versus Fe2+) [Myllyharju 2008]; Zn2+ (Zn2+ is bound at each of the four active sites, binding structure, overview) [Koski 2009]
Ki in Chlamydomonas reinhardtii: 0.008 mM for Pyridine 2,4-dicarboxylate [Kaska 1987]; 0.02 mM for Pyridine 2,5-dicarboxylate [Kaska 1987]; 0.05 mM for pyridine 2-carboxylate [Kaska 1987]; 0.07 mM for 3,4-dihydroxybenzoate [Kaska 1987]; 0.2 mM for 2-oxoadipinate [Kaska 1987]; 0.4 mM for 2-oxosuccinate [Kaska 1987]; 1.5 mM for Glutarate [Kaska 1987]; 1.6 mM for succinate [Kaska 1987]; 11 mM for Benzene 1,3-dicarboxylate [Kaska 1987]; 20 mM for pyruvate [Kaska 1987]; 0.01 mM for Zn2+ [Keskiaho 2007]; 0.07 mM for Pyridine-2,4-dicarboxylate [Keskiaho 2007]; 0.1 mM for Pyridine-2,5-dicarboxylate [Keskiaho 2007]
KM in Chlamydomonas reinhardtii: 0.007 mM for poly(L-Pro) (MW 31000) [Kaska 1987]; 0.011 mM for poly(L-Pro) (MW 19000) [Kaska 1987]; 0.023 mM for poly(L-Pro) (MW 7000) [Kaska 1987]; 0.03 mM for 2-oxoglutarate [Kaska 1987]; 0.002 mM for poly(L-Pro) (MW 7000) [Blankenstein 1986]; 0.13 mM for 2-oxoglutarate (mutant W99A) [Koski 2007]; 0.14 mM for 2-oxoglutarate (mutant W243A) [Koski 2007]; 0.15 mM for 2-oxoglutarate (mutant Q130A) [Koski 2007]; 0.16 mM for 2-oxoglutarate (wild-type) [Koski 2007]; 0.25 mM for poly(L-Pro) (wild-type) [Koski 2007]; 0.27 mM for poly(L-Pro) (mutant Y168F) [Koski 2007]; 0.28 mM for poly(L-Pro) (mutant W243A) [Koski 2007]; 0.28 mM for poly(L-Pro) (mutant Y134F) [Koski 2007]; 0.46 mM for poly(L-Pro) (mutant Q130A) [Koski 2007]; 0.57 mM for 2-oxoglutarate (mutant Y168F) [Koski 2007]; 0.65 mM for poly(L-Pro) (mutant W99A) [Koski 2007]; 1 mM for 2-oxoglutarate (mutant Y134F) [Koski 2007]; 0.025 mM for poly(L-Pro) (Mr 30000-40000 da, complex of recombinant subunits PHY-4.1 and PDI2) [Keskiaho 2007]; 0.1 mM for (L-Ser-L-Pro-L-Ala-L-Pro-L-Pro)5 L-proline [Keskiaho 2007]; 0.1 mM for (L-Ser-L-Pro-L-Glu-L-Pro-L-Pro)5 L-proline [Keskiaho 2007]; 0.1 mM for (L-Ser-L-Pro-L-Lys-L-Pro-L-Pro)5 L-proline [Keskiaho 2007]; 0.12 mM for (L-Ser-L-Pro)19 L-proline [Keskiaho 2007]; 0.14 mM for poly(L-Pro) (Mr 5000-10000 Da, complex of recombinant subunits PHY-4.1 and PDI2) [Keskiaho 2007]; 0.25 mM for 2-oxoglutarate [Keskiaho 2007]; 1.5 mM for (Pro-Pro-Gly)10 L-proline [Keskiaho 2007]; 0.11 mM for poly(L-proline) (mutant S78T) [Koski 2009]; 0.14 mM for (Ser-Pro)5 (mutant S78T/S87L) [Koski 2009]; 0.19 mM for (Ser-Pro)5 (mutant S78T) [Koski 2009]; 0.26 mM for poly(L-proline) (mutant S87L) [Koski 2009]; 0.29 mM for poly(L-proline) (wild-type enzyme) [Koski 2009]; 0.34 mM for poly(L-proline) (mutant Y140F) [Koski 2009]; 0.35 mM for poly(L-proline) (mutant S78T/S87L) [Koski 2009]; 0.38 mM for (Ser-Pro)5 (wild-type enzyme) [Koski 2009]; 0.56 mM for poly(L-proline) (mutant D149N) [Koski 2009]; 0.63 mM for poly(L-proline) (mutant D149A) [Koski 2009]; 0.77 mM for poly(L-proline) (mutant S84A) [Koski 2009]; 0.78 mM for (Ser-Pro)5 (mutant S87L) [Koski 2009]; 0.83 mM for (Pro-Pro-Gly)10 (mutant S78T) [Koski 2009]; 0.88 mM for poly(L-proline) (mutant D81A) [Koski 2009]; 0.93 mM for (Pro-Pro-Gly)10 (wild-type enzyme) [Koski 2009]; 0.94 mM for poly(L-proline) (mutant G85A) [Koski 2009]; 1.05 mM for (Pro-Pro-Gly)10 (mutant S87L) [Koski 2009]; 1.27 mM for (Pro-Pro-Gly)10 (mutant S78T/S87L) [Koski 2009]
KM in Chlamydomonas reinhardtii: 1.59 mM for poly(L-proline) (mutant N152A) [Koski 2009]

References:
[Kivirikko 1980] Kivirikko, K.I.; Myllylä, R. The hydroxylation of prolyl and lysyl residues (1980), Enzymol. Post- transl. Modif. Proteins (Freedman, R. B. , Hawkins, H. C. , eds. ) Academic Press, New York, 1, 53-104.
[Kivirikko 1982] Kivirikko, K.I.; Myllylä, R. Posttranslational enzymes in the biosynthesis of collagen: intracellular enzymes (1982), Methods Enzymol., 82, 245-304.
[Guzman 1992] Guzman, N.A.; Ascari, W.Q.; Cutroneo, K.R.; Desnick, R.J. Comparison between avian and human prolyl 4-hydroxylases: studies on the holomeric enzymes and their constituent subunits (1992), J. Cell. Biochem., 48, 172-189.
[Kivirikko 1989] Kivirikko, K.I.; Myllylä, R.; Pihlajaniemi, T. Protein hydroxylation: prolyl 4-hydroxylase, an enzyme with four cosubstrates and a multifunctional subunit (1989), FASEB J., 3, 1609-1617.
[De Waal 1988a] De Waal, A.; de Jong, L. Processive action of the two peptide binding sites of prolyl 4-hydroxylase in the hydroxylation of procollagen (1988), Biochemistry, 27, 150-155.
[De Waal 1988b] De Waal, A.; Hartog, A.F.; de Jong, L. Localisation and quantification of the 2-oxoglutarate binding sites of prolyl 4-hydroxylase by photoaffinity labeling with tritiated 5-azidopyridine-2-carboxylic acid (1988), Biochim. Biophys. Acta, 953, 20-25.
[Gunzler 1988a] Gunzler, V.; Brocks, D.; Henke, S.; Myllylä, R.; Geiger, R.; Kivirikko, K.I. Syncatalytic inactivation of prolyl 4-hydroxylase by synthetic peptides containing the unphysiologic amino acid 5-oxaproline (1988), J. Biol. Chem., 263, 19498-19504.
[Gunzler 1988b] Gunzler, V.; Hanauske-Abel, H.M.; Myllylä, R.; Kaska, D.D.; Hanauske, A.; Kivirikko, K.I. Syncatalytic inactivation of prolyl 4-hydroxylase by anthracyclines (1988), Biochem. J., 251, 365-372.
[Gunzler 1987] Gunzler, V.; Hanauske-Abel, H.M.; Myllylä, R.; Mohr, J.; Kivirikko, K.I. Time-dependent inactivation of chick-embryo prolyl 4-hydroxylase by coumalic acid. Evidence for a syncatalytic mechanism (1987), Biochem. J., 242, 163-169.
[Kivirikko 1987] Kivirikko, K.I.; Myllylä, R. Recent developments in posttranslational modification: intracellular processing (1987), Methods Enzymol., 144, 96-114.
[Cunliffe 1986] Cunliffe, C.J.; Franklin, T.J. Inhibition of prolyl 4-hydroxylase by hydroxyanthraquinones (1986), Biochem. J., 239, 311-315.
[Atreya 1991] Atreya, P.L.; Ananthanarayanan, V.S. Interaction of prolyl 4-hydroxylase with synthetic peptide substrates. A conformational model for collagen proline hydroxylation (1991), J. Biol. Chem., 266, 2852-2858.
[Hussain 1989] Hussain, M.Z.; Ghani, Q.P.; Hunt, T.K. Inhibition of prolyl hydroxylase by poly(ADP-ribose) and phosphoribosyl-AMP. Possible role of ADP-ribosylation in intracellular prolyl hydroxylase regulation (1989), J. Biol. Chem., 264, 7850-7855.
[Kedersha 1985] Kedersha, N.L.; Tkacz, J.S.; Berg, R.A. Characterization of the oligosaccharides of prolyl hydroxylase, a microsomal glycoprotein (1985), Biochemistry, 24, 5952-5960.
[De Jong 1984] De Jong, L.; Kemp, A. Stoicheiometry and kinetics of the prolyl 4-hydroxylase partial reaction (1984), Biochim. Biophys. Acta, 787, 105-111.
[Majamaa 1984] Majamaa, K.; Hanauske-Abel, H.M.; Gunzler, V.; Kivirikko, K.I. The 2-oxoglutarate binding site of prolyl 4-hydroxylase. Identification of distinct subsites and evidence for 2-oxoglutarate decarboxylation in a ligand reaction at the enzyme-bound ferrous ion (1984), Eur. J. Biochem., 138, 239-245.
[Majamaa 1986] Majamaa, K.; Gunzler, V.; Hanauske-Abel, H.M.; Myllylä, R.; Kivirikko, K.I. Partial identity of the 2-oxoglutarate and ascorbate binding sites of prolyl 4-hydroxylase (1986), J. Biol. Chem., 261, 7819-7823.
[De Jong 1982] De Jong, L.; Albracht, S.P.J.; Kemp., A. Prolyl 4-hydroxylase activity in relation to the oxidation state of enzyme-bound iron. The role of ascorbate in peptidyl proline hydroxylation (1982), Biochim. Biophys. Acta, 704, 326-332.
[Nietfeld 1980] Nietfeld, J.J.; Kemp, A. Properties of prolyl 4-hydroxylase containing firmly-bound iron (1980), Biochim. Biophys. Acta, 613, 349-358.
[De Jong 1991] De Jong, L.; van der Kraan, I.; de Waal, A. The kinetics of the hydroxylation of procollagen by prolyl 4-hydroxylase. Proposal for a processive mechanism of binding of the dimeric hydroxylating enzyme in relation to the high kcat/Km ratio and a conformational requirement for hydroxylation of -X-Pro-Gly- sequences (1991), Biochim. Biophys. Acta, 1079, 103-111.
[Berg 1979] Berg, R.A.; Kedersha, N.L.; Guzman, N.A. Purification and partial characterization of the two nonidentical subunits of prolyl hydroxylase (1979), J. Biol. Chem., 254, 3111-3118.
[Tryggvason 1979] Tryggvason, K.; Majamaa, K.; Kivirikko, K.I. Prolyl 3-hydroxylase and 4-hydroxylase activities in certain rat and chick-embryo tissues and age-related changes in their activities in the rat (1979), Biochem. J., 178, 127-131.
[Tuderman 1977a] Tuderman, L.; Oikarinen, A.; Kivirikko, K.I. Tetramers and monomers of prolyl hydroxylase in isolated chick-embryo tendon cells. The association of inactive monomers to active tetramers and a preliminary characterization of the intracellular monomer-size protein (1977), Eur. J. Biochem., 78, 547-556.
[Tuderman 1977b] Tuderman, L.; Myllylä, R.; Kivirikko, K.I. Mechanism of the prolyl hydroxylase reaction. 1. Role of co-substrates (1977), Eur. J. Biochem., 80, 341-348.
[Myllylä 1977] Myllylä, R.; Tuderman, L.; Kivirikko, K.I. Mechanism of the prolyl hydroxylase reaction. 2. Kinetic analysis of the reaction sequence (1977), Eur. J. Biochem., 80, 349-357.
[Guzman 1976] Guzman, N.A.; Berg.R.A.; Prockop, D.J. Concanavalin A binds of purified prolyl hydroxylase and partially inhibits its enzymic activity (1976), Biochem. Biophys. Res. Commun., 73, 279-285.
[Rapaka 1976] Rapaka, R.S.; Sorensen, K.R.; Lee, S.D.; Bhatnagar, R.S. Inhibition of hydroxyproline synthesis by palladium ions (1976), Biochim. Biophys. Acta, 429, 63-71.
[Tuderman 1975] Tuderman, L.; Kuutti, E.R.; Kivirikko, K.I. An affinity-column procedure using poly(L-proline) for the purification of prolyl hydroxylase. Purification of the enzyme from chick embryos (1975), Eur. J. Biochem., 52, 9-16.
[Berg 1973a] Berg, R.A.; Prockop, D.J. Affinity column purification of protocollagen proline hydroxylase from chick embryos and further characterization of the enzyme (1973), J. Biol. Chem., 248, 1175-1182.
[Kivirikko 1972] Kivirikko, K.I.; Kishida, Y.; Sakakibara, S.; Prockop, D.J. Hydroxylation of (X-Pro-Gly)n by protocollagen proline hydroxylase. Effect of chain length, helical conformation and amino acid sequence in the substrate (1972), Biochim. Biophys. Acta, 271, 347-356.
[Kivirikko 1967] Kivirikko, K.I.; Prockop, D.J. Purification and partial characterization of the enzyme for the hydroxylation of proline in protocollagen (1967), Arch. Biochem. Biophys., 118, 611-618.
[Kaska 1987] Kaska, D.D.; Gunzler, V.; Kivirikko, K.I.; Myllylä, R. Characterization of a low-relative-molecular-mass prolyl 4-hydroxylase from the green alga Chlamydomonas reinhardii (1987), Biochem. J., 241, 483-490.
[Blankenstein 1986] Blankenstein, P.; Lang, W.C.; Robinson, D.G. Isolation and characterization of prolyl hydroxylase from Chlamydomonas reinhardii (1986), Planta, 169, 238-244.
[Koivu 1986] Koivu, J.; Myllylä, R. Protein disulfide-isomerase retains procollagen prolyl 4-hydroxylase structure in its native conformation (1986), Biochemistry, 25, 5982-5986.
[Hutton 1967] Hutton, J.J.; Tappel, A.L.; Udenfried, S. Cofactor and substrate requirements of collagen proline hydroxylase (1967), Arch. Biochem. Biophys., 118, 231-240.
[Turpeenniemi-Hujanen 1984] Turpeenniemi-Hujanen, T.; Myllylä, R. Concomitant hydroxylation of proline and lysine residues in collagen using purified enzymes in vitro (1984), Biochim. Biophys. Acta, 800, 59-65.
[Guzman 1982] Guzman, N.A.; Oronsky, A.L.; Suarez, G.; Meyerson, L.R.; Cutroneo, K.R.; Olsen, B.R.; Prockop, D.J. Prolyl 4-hydroxylase from human placenta. Simultaneous isolation of immunoglobulin G which binds to Ascaris cuticle collagen (1982), Coll. Relat. Res., 2, 365-380.
[Berg 1973b] Berg, R.A.; Prockop, D.J. Purification of (14C)-protocollagen and its hydroxylation by prolyl-hydroxylase (1973), Biochemistry, 12, 3395-3401.
[Baader 1994] Baader, E.; Tschank, G.; Baringhaus, K.H.; Burghard, H.; Guenzler, V. Inhibition of prolyl 4-hydroxylase by oxalyl amino acid derivatives in vitro, in isolated microsomes and in embryonic chicken tissues (1994), Biochem. J., 300, 525-530.
[Annunen 1997] Annunen, P.; Helaakoski, T.; Myllyharju, J.; Veijola, J.; Pihlajaniemi, T.; Kivirikko, K.I. Cloning of the human prolyl 4-hydroxylase a subunit isoform a(II) and characterization of the type II enzyme tetramer. The a(I) and a(II) subunits do not form a mixed a(I)a(II)b2 tetramer (1997), J. Biol. Chem., 272, 17342-17348.
[Franklin 2001] Franklin, T.J.; Morris, W.P.; Edwards, P.N.; Large, M.S.; Stephenson, R. Inhibition of prolyl 4-hydroxylase in vitro and in vivo by members of a novel series of phenanthrolinones (2001), Biochem. J., 353, 333-338.
[Koski 2007] Koski, M.K.; Hieta, R.; Boellner, C.; Kivirikko, K.I.; Myllyharju, J.; Wierenga, R.K. The active site of an algal prolyl 4-hydroxylase has a large structural plasticity (2007), J. Biol. Chem., 282, 37112-37123.
[Keskiaho 2007] Keskiaho, K.; Hieta, R.; Sormunen, R.; Myllyharju, J. Chlamydomonas reinhardtii has multiple prolyl 4-hydroxylases, one of which is essential for proper cell wall assembly (2007), Plant Cell, 19, 256-269.
[Myllyharju 2008] Myllyharju, J. Prolyl 4-hydroxylases, key enzymes in the synthesis of collagens and regulation of the response to hypoxia, and their roles as treatment targets (2008), Ann. Med., 40, 402-417.
[Koski 2009] Koski, M.K.; Hieta, R.; Hirsilae, M.; Roenkae, A.; Myllyharju, J.; Wierenga, R.K. The crystal structure of an algal prolyl 4-hydroxylase complexed with a proline-rich peptide reveals a novel buried tripeptide binding motif (2009), J. Biol. Chem., 284, 25290-25301.
[Vasta 2017] Vasta, J.D.; Choudhary, A.; Jensen, K.H.; McGrath, N.A.; Raines, R.T. Prolyl 4-hydroxylase substrate isosteres in which an (E)- or (Z)-alkene replaces the prolyl peptide bond (2017), Biochemistry, 56, 219-227 .
[Vasta 2018] Vasta, J.D.; Raines, R.T. Collagen prolyl 4-hydroxylase as a therapeutic target (2018), J. Med. Chem., 61, 10403-10411 .